L-Glutamine_biomass (cpd29805) in ModelSEED biochemistry

Formed in:
- Gln-tRNA(Gln) <=> tRNA(Gln) + L-Glutamine_biomass (rxn31124)
- L-Glutamine <=> L-Glutamine_biomass (rxn34285)